Pheniramine
Homo sapiens, Comparative Toxicogenomics Database, MeSH D010632

Interactions in context:
- Pheniramine binds to and results in increased activity of NR1I3 protein alternative form (PMID 20869355)
